Organism: Homo sapiens
Source: DIANA-TarBase

Experimentally supported targets (30):
- EEF1A2 (eukaryotic translation elongation factor 1 alpha 2)
- OCLN (occludin)
- CAMSAP2 (calmodulin regulated spectrin associated protein family member 2)
- RCBTB1 (RCC1 and BTB domain containing protein 1)
- MRTFB (myocardin related transcription factor B)
- FAM171A2 (family with sequence similarity 171 member A2)
- GOLGA3 (golgin A3)
- GMDS (GDP-mannose 4,6-dehydratase)
- LRRC8B (leucine rich repeat containing 8 VRAC subunit B)
- TNRC6B (trinucleotide repeat containing adaptor 6B)
- TTC7B (tetratricopeptide repeat domain 7B)
- CFLAR (CASP8 and FADD like apoptosis regulator)
- LIFR (LIF receptor subunit alpha)
- IGF1R (insulin like growth factor 1 receptor)
- SPAG9 (sperm associated antigen 9)
- ATP5MC3 (ATP synthase membrane subunit c locus 3)
- AP1AR (adaptor related protein complex 1 associated regulatory protein)
- DPM1 (dolichyl-phosphate mannosyltransferase subunit 1, catalytic)
- VEGFA (vascular endothelial growth factor A)
- UGCG (UDP-glucose ceramide glucosyltransferase)
- BAZ2A (bromodomain adjacent to zinc finger domain 2A)
- U2AF2 (U2 small nuclear RNA auxiliary factor 2)
- RER1 (retention in endoplasmic reticulum sorting receptor 1)
- LSS (lanosterol synthase)
- ZNF217 (zinc finger protein 217)
- NPDC1 (neural proliferation, differentiation and control 1)
- CLDN11 (claudin 11)
- PLA2G4F (phospholipase A2 group IVF)
- GALNT11 (polypeptide N-acetylgalactosaminyltransferase 11)
- RPS2 (ribosomal protein S2)

microRNA: hsa-miR-99b-5p
